Organism: Homo sapiens
Source: HPA subcellular, additional location

Members (3):
PRKACA, PRKACB, PRKACG

Category: Basal body;Cytokinetic bridge;Microtubules;Primary cilium